factor 420 biosynthesis I (archaea) (MetaCyc pathway; reactions matched in BKMS-react)

1. 5,10-methylenetetrahydromethanopterin + oxidized coenzyme F420 + H+ = 5,10-methenyltetrahydromethanopterin + reduced coenzyme F420
   enzyme: methylenetetrahydromethanopterin dehydrogenase (EC 1.5.98.1)
   note: natural substrates, generic, protein
   ids: KEGG R04456; MetaCyc 1.5.99.9-RXN; BRENDA BR1328
2. (2S)-2-phospholactate + GTP = (2S)-lactyl-2-diphospho-5'-guanosine + diphosphate
   enzyme: 2-phospho-L-lactate guanylyltransferase (EC 2.7.7.68)
   note: natural substrates
   ids: KEGG R09397; MetaCyc RXN-21088; SABIO-RK 13214; BRENDA BR49188
3. 5-amino-6-(D-ribitylamino)uracil + L-tyrosine + S-adenosyl-L-methionine = 5-amino-5-(4-hydroxybenzyl)-6-(D-ribitylimino)-5,6-dihydrouracil + 2-iminoacetate + L-methionine + 5'-deoxyadenosine
   enzyme: 5-amino-6-(D-ribitylamino)uracil-L-tyrosine 4-hydroxyphenyl transferase (EC 2.5.1.147)
   note: natural substrates
   ids: MetaCyc RXN-19229; BRENDA BR52490
4. 5-amino-5-(4-hydroxybenzyl)-6-(D-ribitylimino)-5,6-dihydrouracil + S-adenosyl-L-methionine = 7,8-didemethyl-8-hydroxy-5-deazariboflavin + NH3 + L-methionine + 5'-deoxyadenosine
   enzyme: 7,8-didemethyl-8-hydroxy-5-deazariboflavin synthase (EC 4.3.1.32)
   note: natural substrates
   ids: MetaCyc RXN-19230; BRENDA BR52491
5. (2S)-lactyl-2-diphospho-5'-guanosine + 7,8-didemethyl-8-hydroxy-5-deazariboflavin = GMP + coenzyme F420-0
   enzyme: 2-phospho-L-lactate transferase (EC 2.7.8.28)
   note: natural substrates
   ids: KEGG R09398; MetaCyc RXN-21089; SABIO-RK 13518; BRENDA BR49191,BR53128
Gene names in square brackets are Swiss-Prot proteins with that EC number.